Sulfur Metabolism

ModelSEED model template for microbial. Each reaction is followed by the functional roles that bring it into a model.

H2O + Adenosine 3-5-bisphosphate => Phosphate + AMP (rxn00137; conditional)
  requires: 3'(2'),5'-bisphosphate nucleotidase (EC 3.1.3.7)
H2O + LACT <=> D-Glucose + Galactose (rxn00816; conditional)
  requires: Beta-galactosidase large subunit (EC 3.2.1.23) OR Beta-galactosidase (EC 3.2.1.23) OR Beta-galactosidase small subunit (EC 3.2.1.23) OR beta-galactosidase (EC 3.2.1.23)
3 H2O + H2S + 3 Oxidizedferredoxin <=> 6 H+ + Sulfite + 3 Reducedferredoxin (rxn05902; conditional)
  requires: Ferredoxin--sulfite reductase, bacillial type (EC 1.8.7.1) OR Ferredoxin--sulfite reductase (EC 1.8.7.1) OR Ferredoxin--sulfite reductase, actinobacterial type (EC 1.8.7.1)
H2O [inside] + ATP [inside] + Nitrate [outside] => ADP [inside] + Phosphate [inside] + H+ [inside] + Nitrate [inside] (rxn05171; conditional)
  requires: ABC-type nitrate/sulfonate/bicarbonate transport systems, periplasmic components
H2O [inside] + ATP [inside] + Taurine [outside] => ADP [inside] + Phosphate [inside] + H+ [inside] + Taurine [inside] (rxn05172; conditional)
  requires: (Alkanesulfonates-binding protein AND Alkanesulfonates ABC transporter ATP-binding protein AND Alkanesulfonates transport system permease protein) OR ABC-type nitrate/sulfonate/bicarbonate transport systems, periplasmic components OR Taurine transport ATP-binding protein tauB OR Taurine-binding periplasmic protein tauA OR Taurine transport system permease protein tauC
O2 + Taurine + FMNH2 => H2O + FMN + Sulfite + Aminoacetaldehyde (rxn05737; conditional)
  requires: Alkanesulfonate monooxygenase (EC 1.14.14.5)
H2O [inside] + ATP [inside] + butanesulfonate [outside] => ADP [inside] + Phosphate [inside] + H+ [inside] + butanesulfonate [inside] (rxn05512; conditional)
  requires: Alkanesulfonates-binding protein AND Alkanesulfonates ABC transporter ATP-binding protein AND Alkanesulfonates transport system permease protein
O2 + FMNH2 + butanesulfonate => H2O + FMN + Sulfite + Butanal (rxn08470; conditional)
  requires: Alkanesulfonate monooxygenase (EC 1.14.14.5)
H2O [inside] + ATP [inside] + ethanesulfonate [outside] => ADP [inside] + Phosphate [inside] + H+ [inside] + ethanesulfonate [inside] (rxn05552; conditional)
  requires: Alkanesulfonates-binding protein AND Alkanesulfonates ABC transporter ATP-binding protein AND Alkanesulfonates transport system permease protein
O2 + FMNH2 + ethanesulfonate => H2O + FMN + Acetaldehyde + Sulfite (rxn08469; conditional)
  requires: Alkanesulfonate monooxygenase (EC 1.14.14.5)
H2O [inside] + ATP [inside] + hexanesulfonate [outside] => ADP [inside] + Phosphate [inside] + H+ [inside] + hexanesulfonate [inside] (rxn05585; conditional)
  requires: Alkanesulfonates-binding protein AND Alkanesulfonates ABC transporter ATP-binding protein AND Alkanesulfonates transport system permease protein
O2 + FMNH2 + hexanesulfonate => H2O + FMN + Sulfite + hexanal (rxn10067; conditional)
  requires: Alkanesulfonate monooxygenase (EC 1.14.14.5)
H2O [inside] + ATP [inside] + Isethionate [outside] => ADP [inside] + Phosphate [inside] + H+ [inside] + Isethionate [inside] (rxn05594; conditional)
  requires: Alkanesulfonates-binding protein AND Alkanesulfonates ABC transporter ATP-binding protein AND Alkanesulfonates transport system permease protein
O2 + FMNH2 + Isethionate => H2O + FMN + Sulfite + Glycolaldehyde (rxn08467; conditional)
  requires: Alkanesulfonate monooxygenase (EC 1.14.14.5)
H2O [inside] + ATP [inside] + L-Cysteate [outside] => ADP [inside] + Phosphate [inside] + H+ [inside] + L-Cysteate [inside] (rxn05599; conditional)
  requires: Alkanesulfonates-binding protein AND Alkanesulfonates ABC transporter ATP-binding protein AND Alkanesulfonates transport system permease protein
H2O [inside] + ATP [inside] + MOPS [outside] => ADP [inside] + Phosphate [inside] + H+ [inside] + MOPS [inside] (rxn05620; conditional)
  requires: Alkanesulfonates-binding protein AND Alkanesulfonates ABC transporter ATP-binding protein AND Alkanesulfonates transport system permease protein
H2O [inside] + ATP [inside] + methanesulfonate [outside] => ADP [inside] + Phosphate [inside] + H+ [inside] + methanesulfonate [inside] (rxn05621; conditional)
  requires: Alkanesulfonates-binding protein AND Alkanesulfonates ABC transporter ATP-binding protein AND Alkanesulfonates transport system permease protein
H2O [inside] + ATP [inside] + Sulfoacetate [outside] => ADP [inside] + Phosphate [inside] + H+ [inside] + Sulfoacetate [inside] (rxn05656; conditional)
  requires: Alkanesulfonates-binding protein AND Alkanesulfonates ABC transporter ATP-binding protein AND Alkanesulfonates transport system permease protein
O2 + FMNH2 + Sulfoacetate => H2O + Glyoxalate + FMN + Sulfite (rxn08471; conditional)
  requires: Alkanesulfonate monooxygenase (EC 1.14.14.5)